MIBiG BGC0000565: goadsporin

Organism: Streptomyces sp. TP-A0584 (NCBI taxon 314563)
Biosynthetic class: ribosomal, RiPP (RiPP type LAP)
Locus: AB205012.1
Annotation: completeness unknown, quality questionable.

Compounds
- goadsporin: C72H97N19O20S2, 1611.6599 Da; SMILES CC[C@H](C)[C@H](NC(=O)C1=C(C)OC(=N1)C(=C)NC(=O)[C@@H](NC(=O)C1=C(C)OC(=N1)[C@H](C)NC(C)=O)C(C)C)C(=O)N[C@@H](CC(C)C)C1=NC(=CS1)C(=O)N[C@@H](CO)C(=O)NCC(=O)NCC1=NC(C(=O)N[C@@H](CC(C)C)C(=O)NC(=C)C2=NC(=CO2)C(=O)N[C@@H](C)C(=O)NCC2=NC(=CS2)C(=O)N[C@@H](C(C)C)C(O)=O)=C(C)O1; bioactivity: antibacterial; database ids npatlas:NPA013181

Genes, in cluster order
- BAE46915.1: transposase
- godA (BAE46916.1): goadsporin structure protein
- godB (BAE46917.1): goadsporin biosynthetic protein. predicted role: transport
- godC (BAE46918.1): goadsporin biosynthetic protein. predicted role: transport
- godD (BAE46919.2): goadsporin biosynthetic protein. predicted role: biosynthetic; domains NHLP_CD_RRE, Cyanobactin_D_RRE, Goadsporin_CD_RRE, YcaO, TIGR03604
- godE (BAE46920.1): goadsporin biosynthetic protein. predicted role: biosynthetic; domains goadsporin_like, PF00881
- godF (BAE46921.1): goadsporin biosynthetic protein
- godG (BAE46922.2): goadsporin biosynthetic protein. predicted role: biosynthetic; domains Lant_dehydr_C
- godH (BAE46923.1): goadsporin biosynthetic protein. predicted role: biosynthetic, additional
- godR (BAE46924.1): goadsporin biosynthetic protein
- BAE46925.1: transposase. predicted role: other
- BAE46926.1: transposase. predicted role: other
- BAE46927.1: transposase
- godI (BAE46928.1): goadsporin biosynthetic protein
- BAE46929.1: transposase
- BAE46930.1: transposase

References: PMID 16339937